Nqo1 (MGI:MGI:103187)
GO-CAM causal activity model. Organism: Mus musculus.

Annotated activities:
- Nqo1 has NAD(P)H dehydrogenase (quinone) activity [direct assay: PMID 15386390]
- Nqo1 acts causally upstream of or within response to oxidative stress [mutant phenotype: PMID 15386390]
- Nqo1 acts causally upstream of or within negative regulation of catalytic activity (input Nqo2) [direct assay: PMID 10903442]
Other statements:
- NAD(P)H dehydrogenase (quinone) activity